Ortholog: aurichin B epoxide hydrolase
KEGG ortholog K22802
Symbol: auaI

Reactions catalysed:
- Aurachin B epoxide <=> Aurachin A (R12054)

Pathways:
- Biosynthesis of various antibiotics (map00998)
- Metabolic pathways (map01100)
- Biosynthesis of secondary metabolites (map01110)

Modules:
- Aurachin biosynthesis, anthranilate => aurachin A (M00848)

References:
- Pistorius D et al. Completing the puzzle of aurachin biosynthesis in Stigmatella aurantiaca Sg a15. Mol Biosyst 7:3308-15 (2011) doi:10.1039/c1mb05328k
